EC 1.3.1.128: precondylocarpine acetate reductase

Other names: dihydroprecondylocarpine acetate synthase
Class: Oxidoreductases (EC 1.-.-.-) > Acting on the CH-CH group of donors (EC 1.3.-.-) > With NAD(+) or NADP(+) as acceptor (EC 1.3.1.-)
Reaction catalysed:
- dihydroprecondylocarpine acetate + NADP(+) = precondylocarpine acetate + NADPH + H(+)
Rhea reactions: dihydroprecondylocarpine acetate + NADP(+) = precondylocarpine acetate + NADPH + H(+) (RHEA:58576)
Comments:
- The enzyme, characterized from the plant Catharanthus roseus (Madagascar periwinkle), participates in a pathway that leads to the production of a number of monoterpene alkaloids, as well as the bisindole alkaloids vinblastine and vincristine, which are used as anticancer drugs.
- The enzyme forms the iminium ion form of dihydroprecondylocarpine acetate, which spontaneously rearranges and undergoes deacylation, producing dehydrosecodine.
Cofactors recorded on its proteins: Zn(2+) (3)
Pathways recorded on its proteins:
- Alkaloid biosynthesis (3)

Swiss-Prot proteins (3 in 2 organisms):
- Catharanthus roseus (Madagascar periwinkle) (Vinca rosea): DPAS (A0A1B1FHP3)
- Tabernanthe iboga (Iboga): DPAS1 (A0A5B8XAH0), DPAS2 (A0A5B8X8Z0)
